A lipid-related gene of Arabidopsis thaliana (LIPID MAPS Proteome Database).

EC Number: 1.2.4.1
Catalytic Activity: Pyruvate + [dihydrolipoyllysine-residue acetyltransferase] lipoyllysine = [dihydrolipoyllysine-residue acetyltransferase] S-acetyldihydrolipoyllysine + CO(2).
Cofactor: Name=thiamine diphosphate; Xref=ChEBI:CHEBI:58937;
Function: The pyruvate dehydrogenase complex catalyzes the overall conversion of pyruvate to acetyl-CoA and CO(2). It contains multiple copies of three enzymatic components: pyruvate dehydrogenase (E1), dihydrolipoamide acetyltransferase (E2) and lipoamide dehydrogenase (E3).
Subcellular Location: Mitochondrion matrix {ECO:0000269 PubMed:14671022}.
Subunit: Tetramer of 2 alpha and 2 beta subunits. {ECO:0000250}.
Tissue Specificity: Expressed in roots, immature rosettes, and mature rosettes. {ECO:0000269 PubMed:8061040}.
KEGG pathways: Carbon metabolism; Citrate cycle (TCA cycle); Glycolysis / Gluconeogenesis
GO function: pyruvate dehydrogenase (acetyl-transferring) activity (IEA)
GO process: acetyl-CoA biosynthetic process from pyruvate (IEA); defense response to bacterium (IEP); glycolytic process (IEA)
GO component: apoplast (IDA); mitochondrion (IDA); nucleolus (IDA); vacuolar membrane (IDA)
Domains: Pyruvate dehydrogenase E1 component subunit beta; Thiamin diphosphate-binding fold; Transketolase, C-terminal; Transketolase, C-terminal/Pyruvate-ferredoxin oxidoreductase, domain II; Transketolase-like, pyrimidine-binding domain

Name of this entry: MAB1, pyruvate dehydrogenase E1 beta (Arabidopsis thaliana).